Type: protein
Organism: Homo sapiens

Curated causal relations that act on it:
PTPRF (Receptor-type tyrosine-protein phosphatase F) up-regulates the activity of [this protein] by binding.
  Evidence (PMID 19467332; Homo sapiens): The NGL (netrin-G ligand; LRRC4) family of synaptic cell adhesion molecules belongs to the superfamily of leucine-rich repeat (LRR) proteins. The three known members of the NGL family, NGL-1, NGL-2, and NGL-3, are mainly localized to the postsynaptic side of excitatory synapses, and interact with the presynaptic ligands, netrin-G1, netrin-G2, and LAR, respectively.

Regulated entity: LRRC4B
Identifier: Q9NT99
Protein name: Leucine-rich repeat-containing protein 4B